EC 2.6.99.1: dATP(dGTP)-DNA purinetransferase (BRENDA)
Reaction: dATP + depurinated DNA = Deoxyribose triphosphate + DNA
Class: Transferases > Transferring nitrogenous groups > Transferring other nitrogenous groups

Protein in Homo sapiens: studied in [Deutsch 1979]
Natural substrates and products in Homo sapiens: possible alternative pathway for DNA repair [Deutsch 1979]
Substrates and products in Homo sapiens: dATP + depurinated DNA -> deoxyribose triphosphate + purinated DNA (closed circular PM2 phage DNA, linear T7 phage DNA or Escherichia coli DNA can act as substrate) [Deutsch 1979]; dATP + depurinated poly(dA-dT) -> deoxyribose triphosphate + purinated poly(dA-dT) (dGTP cannot act as substrate) [Deutsch 1979]; dGTP + depurinated DNA -> deoxyribose triphosphate + purinated DNA (closed circular PM2 phage DNA, linear T7 phage DNA or Escherichia coli DNA can act as substrate) [Deutsch 1979]; dGTP + depurinated poly(dG-dC) -> deoxyribose triphosphate + purinated poly(dG-dC) (dATP cannot act as substrate) [Deutsch 1979]; specific insertion of adenine into adenine apurinic sites and guanine into guanine apurinic sites [Deutsch 1979]
Metals and ions in Homo sapiens: K+ (specific requirement, cannot be replaced by NH4+, Na+, Mg2+ or Mn2+) [Deutsch 1979]; Li+ (supports activity to a small degree) [Deutsch 1979]
Inhibitors (-) in Homo sapiens: Caffeine (20-80% inhibition when present at 0.1-1 mM) [Deutsch 1979]; EDTA (complete inhibition at 1.3 mM) [Deutsch 1979]
Localisation in Homo sapiens: cytoplasm [Deutsch 1979]
Source tissue in Homo sapiens: fibroblast (cultured) [Deutsch 1979]; HeLa cell [Deutsch 1979]
Molecular weight in Homo sapiens: 120000 Da (glycerol density gradient centrifugation) [Deutsch 1979]
pH optimum in Homo sapiens: 7.5 [Deutsch 1979]
Temperature optimum in Homo sapiens: 37 °C (assay at) [Deutsch 1979]
Stability in Homo sapiens: sensitive to freezing and heating, extremely sensitive to dialysis [Deutsch 1979]
Storage in Homo sapiens: unstable, activity retained for less than 1 week after purification, addition of phenylmethylsulfonyl fluoride or N-alpha-p-tosyl-L-lysine chloromethylketone hydrochloride can stabilize enzymatic fractions [Deutsch 1979]
Purification in Homo sapiens: partial, using DEAE-cellulose and phosphocellulose chromatography followed by glycerol gradient centrifugation [Deutsch 1979]

Protein in Escherichia coli: studied in [Livneh 1979]
Natural substrates and products in Escherichia coli: may represent a step in a repair mechanism, i.e. base-insertion repair, whereby apurinic sites, which may occur in double-stranded DNA either due to the removal of damaged purines with specific glycosylases or by spontaneous depurination, are directly filled with the correct missing purine base [Livneh 1979]
Substrates and products in Escherichia coli: dATP + depurinated DNA -> deoxyribose triphosphate + purinated DNA (closed circular PM2 phage DNA, linear T7 phage DNA or Escherichia coli DNA can act as substrate) [Livneh 1979]; dGTP + depurinated DNA -> deoxyribose triphosphate + purinated DNA (closed circular PM2 phage DNA, linear T7 phage DNA or Escherichia coli DNA can act as substrate) [Livneh 1979]; dTTP + depurinated DNA -> deoxyribose triphosphate + purinated DNA (lower activity than that of dATP and dGTP, incorporation is supressed in the presence of dATP) [Livneh 1979]; specific insertion of adenine into adenine apurinic sites and guanine into guanine apurinic sites [Livneh 1979]; enzyme does not act on depurinated single-stranded DNA [Livneh 1979]
Metals and ions in Escherichia coli: Mg2+ (required) [Livneh 1979]
Inhibitors (-) in Escherichia coli: Caffeine [Livneh 1979]; inhibited by high salt concentration e.g. 1 M NaCl [Livneh 1979]
Localisation in Escherichia coli: cytoplasm [Livneh 1979]
pH optimum in Escherichia coli: 7.4 (assay at) [Livneh 1979]
Temperature optimum in Escherichia coli: 37 °C (assay at) [Livneh 1979]
Stability in Escherichia coli: complete inactivation after 15 min at 60°C [Livneh 1979]

References:
[Deutsch 1979] Deutsch, W.A.; Linn, S. DNA binding activity from cultured human fibrolasts that is specific for partially depurinated DNA and that inserts purines into apurinic sites (1979), Proc. Natl. Acad. Sci. USA, 76, 141-144.
[Livneh 1979] Livneh, Z.; Elad, D.; Sperling, J. Enzymatic insertion of purine bases into depurinated DNA in vitro (1979), Proc. Natl. Acad. Sci. USA, 76, 1089-1093.